Thermodynamics of the reactions of dimethylmaleate hydratase (EC 4.2.1.85), NIST TECRDB

(2R,3S)-2,3-dimethylmalate(aq) = dimethylmaleate(aq) + H2O(l)
  Kollmann-Koch A.; Eggerer H.; Hoppe-Seyler's Z. Physiol. Chem.; 365 847 (1984). Method: spectrophotometry. Buffer: phosphate (0.10 mol dm-3).
  - K' 0.43, T 308.15 K, pH 7, rating B
(2R,3S)-2,3-dimethylmalate(aq) = dimethylmaleate(aq) + H2O(l)
  van der Werf M.J.; van den Tweel W.J.J.; Hartmans S.; Appl. Environ. Microbiol.; 59 2823 (1993). Method: HPLC. Buffer: potassium phosphate (0.025 mol dm-3).
  - K' 0.089, T 298.15 K, pH 7, I 0.1 M, rating B